Pathway figure: Scheme of the phosphoinositide 3-kinase (PI3K)/protein kinase B (AKT)/mammalian target of rapamycin (mTOR) pathway in the regulation of autophagy process
Paper: Therapeutic Potential of Autophagy in Glioblastoma Treatment With Phosphoinositide 3-Kinase/Protein Kinase B/Mammalian Target of Rapamycin Signaling Pathway Inhibitors. Qin Xia, et al. Front Oncol. 2020;10:572904. PMC7567033, F1
Automatic matches of the figure's words to Homo sapiens gene names (unchecked): EGFR, NF1, PTEN, PDK1, TSC1, TSC2, TP53, RHEB, ULK1, ATG13, ATG101, DEPTOR, EIF4EBP1, AMBRA1, UVRAG, ATG14

Caption: Scheme of the phosphoinositide 3-kinase (PI3K)/protein kinase B (AKT)/mammalian target of rapamycin (mTOR) pathway in the regulation of autophagy process. The PI3K/AKT/mTOR signaling pathway is activated by various receptor tyrosine kinases (RTKs), such as epidermal growth factor receptor (EGFR), vascular endothelial growth factor receptor (VEGFR), and platelet-derived growth factor receptor (PDGFR), while the pathway is negatively regulated by phosphatase and tensin homolog (PTEN). Hyperactivation of the PI3K/AKT/mTOR pathway inhibits autophagy, and suppression of the PI3K/AKT/mTOR pathway induces autophagy. mTOR complex I (mTORC1) plays a key role in the regulation of autophagy process. Under conditions of nutrient sufficiency, mTORC1 is activated and inhibits autophagy. Under starvation or low energy, AMP-activated protein kinase (AMPK) is activated and mTORC1 is inactivated, leading to the initiation of autophagy. Induction of autophagy can be summarized into several phases: initiation, nucleation, elongation, maturation, fusion, and degradation. Autophagy has a dual role in pro-survival or pro-cell death in GB progression. NF1, neurofibromin 1; PIP2, phosphatidylinositol-4,5-bisphosphate; PIP3, phosphatidylinositol-3,4,5-trisphosphate; PDK1, 3-phosphoinositide-dependent kinase-1; TSC1/2, tuberous sclerosis complex 1/2; RHEB, Ras homolog enriched in brain; LKB1, liver kinase B1; p70S6K, 70-kDa ribosomal protein S6 kinase; EIF4EBP1, eukaryotic translation initiation factor 4E-binding protein 1.
